GPRASP2 (G protein-coupled receptor associated sorting protein 2)
Signalling relations curated in SPIKE. Organism: Homo sapiens.

- Interacts with: GDF11 [PMID 18596030]; BARD1 (IP) [PMID 15383276, 16713569]; CEP126 (Y2H) [PMID 17145710]; LRIF1 (Y2H) [PMID 15383276]; PTN (IP) [PMID 15383276, 16713569]; DISC1 (Y2H) [PMID 17145710]; HTT (IP) [PMID 15383276, 16713569]